MNXR123676: RXN66-145.c

Reaction: 3-Pyridinebutanoic acid (MNXM10157) = 3-pyridylacetic acid (MNXM14636)
Not balanced or not checked.

The same reaction in each source database:
- MetaCyc RXN66-145: 4-(3-pyridyl)-butanoate => 3-pyridylacetate
- ModelSEED rxn26793 (RXN66-145.c): 4-(3-pyridyl)-butanoate = 2-(3-pyridyl)acetic acid
